Kinetic measurements of one enzymatic reaction
Human immunodeficiency virus: HIV-1 retropepsin (EC 3.4.23.16).
  forward direction; rate law Michaelis-Menten; recombinant; pH 5.6, 37 °C; kcat 0.2 s^-1, kcat/Km(Lys-Ile-Val-Lys-Cys-Phe-Leu-Cys-Gly-Lys) 1200 M^-1 s^-1, concentration(Lys-Ile-Val-Lys-Cys-Phe-Leu-Cys-Gly-Lys) 2e-05 to 0.002 M, Km(Lys-Ile-Val-Lys-Cys-Phe-Leu-Cys-Gly-Lys) 0.00017 M

Reaction: H2O + Lys-Ile-Val-Lys-Cys-Phe-Leu-Cys-Gly-Lys <-> Lys-Ile-Val-Lys-Cys-Phe + Leu-Cys-Gly-Lys (SABIO-RK)